Ntrn4it1, Wdr82 mouse PMID:35315911
Organism: Mus musculus
Type: Gene Ontology causal activity model
Gene products: Ntrn4it1, Wdr82

Activities:
1. activity of Ntrn4it1 [mutant phenotype: PMID 35315911]
   is causally upstream of or within erythrocyte differentiation [mutant phenotype: PMID 35315911]
2. activity of Ntrn4it1 [mutant phenotype: PMID 35315911]
   is causally upstream of or within erythrocyte maturation [mutant phenotype: PMID 35315911]
3. activity of Ntrn4it1 [mutant phenotype: PMID 35315911]
   is causally upstream of or within gene expression [mutant phenotype: PMID 35315911]
4. activity of Wdr82 [direct assay: PMID 35315911]
   is causally upstream of or within gene expression [direct assay: PMID 35315911]
5. protein binding, enabled by Ntrn4it1 [physical interaction: PMID 35315911]
6. lncRNA binding, enabled by Wdr82 [direct assay: PMID 35315911]